Pathway: L-proline biosynthesis
Organism: Rhodococcus jostii (strain RHA1)

Class: Amino-acid biosynthesis

Sub-pathway: L-glutamate 5-semialdehyde from L-glutamate
Step 1 of 2: Glutamate 5-kinase, gene proB (RHA1_ro01310), UniProt Q0SH52, EC 2.7.2.11
  L-glutamate + ATP = L-glutamyl 5-phosphate + ADP [RHEA:14877]
  Location: Cytoplasm
  Function: Catalyzes the transfer of a phosphate group to glutamate to form L-glutamate 5-phosphate.
  Evidence for the pathway: by sequence model
Step 2 of 2: Gamma-glutamyl phosphate reductase, gene proA (RHA1_ro01300), UniProt Q0SH62, EC 1.2.1.41
  L-glutamate 5-semialdehyde + phosphate + NADP(+) = L-glutamyl 5-phosphate + NADPH + H(+) [RHEA:19541]
  Location: Cytoplasm
  Function: Catalyzes the NADPH-dependent reduction of L-glutamate 5-phosphate into L-glutamate 5-semialdehyde and phosphate. The product spontaneously undergoes cyclization to form 1-pyrroline-5-carboxylate.
  Evidence for the pathway: by sequence model
